MNXR119064: 2-naphthoyl-coenzyme A reductase

Reaction: 5,6-dihydro-2-naphthoyl-CoA + Acceptor = a reduced two electron carrier + 2-naphthoyl-CoA
Not balanced or not checked.
Compounds:
- 5,6-dihydro-2-naphthoyl-CoA (MNXM147843; metacycM:CPD-17487), C32H40N7O17P3S, charge -4, SMILES CC(C)(COP(=O)([O-])OP(=O)([O-])OC[C@H]1O[C@@H](N2C=NC3=C2N=CN=C3N)[C@H](O)[C@@H]1OP(=O)([O-])[O-])[C@@H](O)C(=O)NCCC(=O)NCCSC(=O)C1=CC2=C(C=C1)CCC=C2
- Acceptor (MNXM8975; keggC:C00028)
- a reduced two electron carrier (MNXM36; metacycM:Donor-H2), H4*, charge 0, SMILES [H][*]([H])([H])[H]
- 2-naphthoyl-CoA (MNXM739358; chebi:34300), C32H42N7O17P3S, charge 0, SMILES CC(C)(COP(=O)(O)OP(=O)(O)OC[C@H]1O[C@@H](N2C=NC3=C2N=CN=C3N)[C@H](O)[C@@H]1OP(=O)(O)O)[C@@H](O)C(=O)NCCC(=O)NCCSC(=O)C1=CC2=C(C=CC=C2)C=C1

The same reaction in each source database:
- MetaCyc RXN-15001 (2-naphthoyl-coenzyme A reductase): 2-naphthoyl-CoA + a reduced two electron carrier <=> 5,6-dihydro-2-naphthoyl-CoA + an oxidized electron carrier
- ModelSEED rxn45182 (2-naphthoyl-coenzyme A reductase): 2-Naphthoyl-CoA + Donor-H2 = Acceptor + 5,6-dihydro-2-naphthoyl-CoA
